MNXR123059: RXN-9894.c

Reaction: cis-4-carboxymethylenebut-2-en-4-olide + chloride = 5-chloromuconolactone(1-)
Mass and charge balanced.
Compounds:
- cis-4-carboxymethylenebut-2-en-4-olide (MNXM732407; chebi:18371), C6H4O4, charge 0, SMILES O=C(O)/C=C1\C=CC(=O)O1
- chloride (MNXM735978; chebi:17996), Cl, charge -1, SMILES [Cl-]
- 5-chloromuconolactone(1-) (MNXM7907; chebi:133250), C6H4ClO4, charge -1, SMILES O=C1C=CC(C(Cl)C(=O)[O-])O1

The same reaction in each source database:
- MetaCyc RXN-9894: (+)-5-chloromuconolactone => H+ + trans-dienelactone + chloride
- ModelSEED rxn25915 (RXN-9894.c): (+)-5-chloromuconolactone = H+ + Cl- + trans-4-Carboxymethylenebut-2-en-4-olide
